An enzyme

Reaction:
* (+)-cis-3,4-dihydrophenanthrene-3,4-diol + NAD+ = phenanthrene-3,4-diol + NADH + H+

Reactions in KEGG:
* (+)-cis-3,4-Dihydrophenanthrene-3,4-diol + NAD+ <=> Phenanthrene-3,4-diol + NADH + H+ (R04151)

Substrates:
* (+)-cis-3,4-dihydrophenanthrene-3,4-diol; NAD+

Products:
* phenanthrene-3,4-diol; NADH; H+

Pathways:
* Polycyclic aromatic hydrocarbon degradation (map00624)
* Metabolic pathways (map01100)
* Microbial metabolism in diverse environments (map01120)

The enzyme described above: cis-3,4-dihydrophenanthrene-3,4-diol dehydrogenase
EC 1.3.1.49
Class: Oxidoreductases > Acting on the CH-CH group of donors > With NAD+ or NADP+ as acceptor
Systematic name: (+)-cis-3,4-dihydrophenanthrene-3,4-diol:NAD+ 3,4-oxidoreductase

Orthologs:
* cis-3,4-dihydrophenanthrene-3,4-diol dehydrogenase (phdE, K18257)

History:
* EC 1.3.1.49 created 1992

References:
* Nagao et al. Purification and properties of cis-phenanthrene dihydrodiol dehydrogenase in Alcaligenes faecalis AFK2. Agric Biol Chem 52:2621-2623 (1988)
